3-(4-chlorophenylselanyl)-1-methyl-1H-indole
Mus musculus, Comparative Toxicogenomics Database, MeSH C000628457

Interactions in context:
- 3-(4-chlorophenylselanyl)-1-methyl-1H-indole inhibits the reaction [Lipopolysaccharides results in decreased expression of BDNF mRNA] (PMID 33038329)
- 3-(4-chlorophenylselanyl)-1-methyl-1H-indole inhibits the reaction [Lipopolysaccharides results in increased expression of GPT protein] (PMID 33038329)
- 3-(4-chlorophenylselanyl)-1-methyl-1H-indole inhibits the reaction [Lipopolysaccharides results in increased expression of IDO1 mRNA] (PMID 33038329)
- 3-(4-chlorophenylselanyl)-1-methyl-1H-indole inhibits the reaction [Lipopolysaccharides results in increased expression of IL1B mRNA] (PMID 33038329)
- 3-(4-chlorophenylselanyl)-1-methyl-1H-indole inhibits the reaction [Lipopolysaccharides results in increased expression of NOS2 mRNA] (PMID 33038329)
- 3-(4-chlorophenylselanyl)-1-methyl-1H-indole inhibits the reaction [Lipopolysaccharides results in increased expression of PTGS2 mRNA] (PMID 33038329)
- 3-(4-chlorophenylselanyl)-1-methyl-1H-indole inhibits the reaction [Lipopolysaccharides results in increased expression of RELA mRNA] (PMID 33038329)
- 3-(4-chlorophenylselanyl)-1-methyl-1H-indole inhibits the reaction [Lipopolysaccharides results in increased expression of TNF mRNA] (PMID 33038329)

Effects on cell and tissue processes:
- 3-(4-chlorophenylselanyl)-1-methyl-1H-indole inhibits the reaction [[Lipopolysaccharides affects creatinine metabolic process] which results in increased abundance of Creatinine] (PMID 33038329)
- 3-(4-chlorophenylselanyl)-1-methyl-1H-indole inhibits the reaction [[Lipopolysaccharides affects lipid catabolic process] which results in increased abundance of Malondialdehyde], in Prefrontal Cortex (PMID 33038329)
- 3-(4-chlorophenylselanyl)-1-methyl-1H-indole inhibits the reaction [[Lipopolysaccharides affects lipid catabolic process] which results in increased abundance of Malondialdehyde], in Hippocampus (PMID 33038329)
- 3-(4-chlorophenylselanyl)-1-methyl-1H-indole inhibits the reaction [[Lipopolysaccharides results in decreased maintenance of blood-brain barrier] which results in increased abundance of Evans Blue], in Blood-Brain Barrier (PMID 33038329)
- 3-(4-chlorophenylselanyl)-1-methyl-1H-indole inhibits the reaction [Lipopolysaccharides affects neutrophil homeostasis], in Blood (PMID 33038329)
- 3-(4-chlorophenylselanyl)-1-methyl-1H-indole inhibits the reaction [[Lipopolysaccharides affects reactive nitrogen species metabolic process] which results in increased abundance of Nitric Oxide], in Prefrontal Cortex (PMID 33038329)
- 3-(4-chlorophenylselanyl)-1-methyl-1H-indole inhibits the reaction [[Lipopolysaccharides affects reactive nitrogen species metabolic process] which results in increased abundance of Nitric Oxide], in Hippocampus (PMID 33038329)
- 3-(4-chlorophenylselanyl)-1-methyl-1H-indole inhibits the reaction [[Lipopolysaccharides affects reactive oxygen species metabolic process] which results in increased abundance of Reactive Oxygen Species], in Neutrophils (PMID 33038329)
- 3-(4-chlorophenylselanyl)-1-methyl-1H-indole inhibits the reaction [[Lipopolysaccharides affects reactive oxygen species metabolic process] which results in increased abundance of Reactive Oxygen Species], in Lymphocytes (PMID 33038329)
- 3-(4-chlorophenylselanyl)-1-methyl-1H-indole inhibits the reaction [[Lipopolysaccharides affects reactive oxygen species metabolic process] which results in increased abundance of Reactive Oxygen Species], in Monocytes (PMID 33038329)
- 3-(4-chlorophenylselanyl)-1-methyl-1H-indole inhibits the reaction [[Lipopolysaccharides affects reactive oxygen species metabolic process] which results in increased abundance of Reactive Oxygen Species], in Prefrontal Cortex (PMID 33038329)
- 3-(4-chlorophenylselanyl)-1-methyl-1H-indole inhibits the reaction [[Lipopolysaccharides affects reactive oxygen species metabolic process] which results in increased abundance of Reactive Oxygen Species], in Hippocampus (PMID 33038329)
- 3-(4-chlorophenylselanyl)-1-methyl-1H-indole inhibits the reaction [Lipopolysaccharides affects response to environmental enrichment] (PMID 33038329)
- 3-(4-chlorophenylselanyl)-1-methyl-1H-indole inhibits the reaction [[Lipopolysaccharides affects urea metabolic process] which results in increased abundance of Urea] (PMID 33038329)
